# oar-miR-432

Organism: Ovis aries
Source: miRTarBase
Content: experimentally tested microRNA to target interactions; genes are those of the organism named

Repressed targets with strong evidence (1):
- SIRT1 (sirtuin 1): Luciferase reporter assay, qRT-PCR (site TTTCCTTCTCCAGGGTATCTTCC); PMID 36968587
